An enzyme

## Reaction
* ATP + L-histidine + tRNAHis = AMP + diphosphate + L-histidyl-tRNAHis

## Reactions in KEGG
* ATP + L-Histidine + tRNA(His) <=> AMP + Diphosphate + L-Histidyl-tRNA(His) (R03655)

## Substrates
* ATP; L-histidine; tRNA(His)

## Products
* AMP; diphosphate; L-histidyl-tRNA(His)

## Pathways
* Aminoacyl-tRNA biosynthesis (map00970)

This enzyme is histidine---tRNA ligase.
EC 6.1.1.21
Class: Ligases > Forming carbon-oxygen bonds > Ligases forming aminoacyl-tRNA and related compounds
Systematic name: L-histidine:tRNAHis ligase (AMP-forming)
Also called: histidyl-tRNA synthetase; histidyl-transfer ribonucleate synthetase; histidine translase

## Orthologs
* histidyl-tRNA synthetase (HARS, hisS, K01892): human HARS2, HARS1; budding yeast HTS1; Arabidopsis AT3G02760, HRS1, AT5G03406; E. coli hisS

## History
* EC 6.1.1.21 created 1972

## References
* von Tigerstrom M and Tener GM. Histidyl transfer ribonucleic acid synthetase from bakers' yeast. Can J Biochem 45:1067-74 (1967) PMID:6035970
